# Translation

Organism: Mus musculus
Source: MitoCarta3.0 (Rath et al. 2021, PMID:33174596)

Members (9):
- Exd2 (exonuclease 3'-5' domain containing 2): (matrix)
- Guf1 (GUF1 homolog, GTPase): (matrix)
- Lrpprc (leucine-rich PPR-motif containing): (matrix)
- Mtres1 (mitochondrial transcription rescue factor 1): (matrix)
- Oxa1l (oxidase assembly 1-like): (inner membrane)
- Ppa2 (pyrophosphatase (inorganic) 2): (matrix)
- Pusl1 (pseudouridylate synthase-like 1): (matrix)
- Rmnd1 (required for meiotic nuclear division 1 homolog): (inner membrane)
- Slirp (SRA stem-loop interacting RNA binding protein): (matrix)

Further genes annotated to more specific terms (146):
Mrpl24, Mrpl53, Mrps14, Noa1, Mrps18a, Cox14, Mettl17, Vars2, Mtif2, Mrps34, Mrrf, Gtpbp10, Gadd45gip1, Mtg1, Gars1, Dars2, Mrps24, Mrpl45, Mpv17l2, Tufm, Mtg2, Mrpl33, Fars2, Mrps27, Rars2,
Qrsl1, Mrps16, Mrpl50, Mrpl15, Lars2, Mrpl51, Mrpl39, Mrps18c, Dhx30, Mrpl27, Kdg4, Hemk1, Mrpl47, Cars2, Mrpl10, Gfm2, Mrpl23, Mrpl21, Tars2, Mrpl37, Pars2, Aurkaip1, Tsfm, Mrpl16, Gfm1,
Mrpl3, Mrps10, Chchd1, Mrps11, Mrps17, Mrpl49, Mrpl36, Wars2, Mrpl40, Mrpl18, Pdf, Mrpl43, Mrps35, Mrpl54, Hars2, Mterf4, Mrpl58, Eral1, Mrpl28, Ddx28, Mrps21, Tfb1m, Mtif3, Mrps23, Mrpl41,
Rbfa, Mrpl11, Mrpl44, Mrps33, Mrpl2, Mrps18b, Yars2, Mrpl1, Dap3, Ears2, Iars2, Sars2, Mrps2, Malsu1, Mrpl22, Mrpl30, Mtfmt, Mterf1a, Mterf3, Coa3, Mrpl46, Mrps7, Mrps5, Mrpl35, Mrps26,
Mrm2, Ptcd3, Ngrn, Ybey, Mrpl52, Gatc, Mrpl20, Mtrf1l, Kars1, Mtrfr, Mrpl9, Mrps28, Mtrf1, Mrpl32, Mrpl38, Mars2, Mrps6, Mief1, Mrpl4, Mrps22, Mrpl42, Mrpl48, Nars2, Mrm3, Fastkd2,
Mrpl13, Mrps15, Metap1d, Grsf1, Mrpl19, Mrpl14, Gatb, Mrpl17, Mrpl34, Aars2, Mrps25, Nsun4, Mrps31, Mrpl12, Taco1, Mrps9, Mrps30, Mrpl57, Timm21, Mrpl55, Mrps12

Parent terms: is a Mitochondrial central dogma
Child terms with annotated genes: Mitochondrial ribosome (83); Translation factors (16); mt-tRNA synthetases (22); Mitochondrial ribosome assembly (24); fMet processing (3)
